Curated chemical-gene interactions, Comparative Toxicogenomics Database
Organism: Dicentrarchus labrax

The compound results in decreased expression of protein:
- ACHE, FASLG, HTR3A (PMID 23953925)

The compound results in increased expression of mRNA:
- FASLG, HTR3A, PCNA (PMID 23953925)

The compound results in decreased expression of mRNA:
- ACHE, PCNA (PMID 23953925)

The compound results in increased expression of protein:
- TH (PMID 23953925)

Effects on cell and tissue processes:
- the compound affects apoptotic process, in Gills (PMID 23953925)
- the compound affects cell population proliferation, in Gills (PMID 23953925)
- the compound affects response to hypoxia, in Gills (PMID 23953925)

Compound: Soil Pollutants (MeSH D012989)
